AMPK group
Mus musculus, Phospho.ELM

Substrates and sites (2):
- Mtor (mechanistic target of rapamycin kinase): T2446 TKGNKRSRTRTDSYSAGQSVE; PMID 14970221
- Irs1 (insulin receptor substrate 1): S789 ARHQHLRLSSSSGRLRYTATA; PMID 11598104
